2,4-didehydro-3-deoxy-L-rhamnonate hydrolase
KEGG ortholog K18336
Symbol: lra6
EC: 3.7.1.26

Reactions catalysed
- 2,4-Diketo-3-deoxy-L-fuconate + H2O <=> (S)-Lactate + Pyruvate (R10691)

Pathways
- Fructose and mannose metabolism (map00051)
- Metabolic pathways (map01100)
- Microbial metabolism in diverse environments (map01120)

Functional classification
- Enzymes > 3. Hydrolases > 3.7  Acting on carbon-carbon bonds > 3.7.1  In ketonic substances > 3.7.1.26  2,4-didehydro-3-deoxy-L-rhamnonate hydrolase

Cross-references
- COG: COG0179

References
- Yew WS et al. Evolution of enzymatic activities in the enolase superfamily: L-fuconate dehydratase from Xanthomonas campestris. Biochemistry 45:14582-97 (2006) doi:10.1021/bi061687o
